Relevance network over-viewing discussed relationships between Beta-hydroxy-Beta-methylbutyrate (HMB)-modulated genes and cell processes (Pathway Studio Web Mammalian)
Characterisation of equine satellite cell transcriptomic profile response to β-hydroxy-β-methylbutyrate (HMB). Katarzyna A. Szcześniak, et al. Br J Nutr. 2016 Oct 28;116(8):1315-1325. PMC5082287, F5

Relevance network over-viewing discussed relationships between β-hydroxy-β-methylbutyrate (HMB)-modulated genes and cell processes (Pathway Studio Web Mammalian). Genes are marked with red and blue colour for up- and down-regulation, respectively. F2R, coagulation factor II; SAA1, serum amyloid A1; NOS2, nitric oxide synthetase, inducible, 2; MEF2a and MEF2c, myocyte enhancer factor 2a and 2c; TGFB2, transforming growth factor, β2; DMD, dystrophin; Trim63, muscle-specific RING finger protein 1; ESRRA, oestrogen-related receptor α; ABHD5, abhydrolase domain-containing protein 5; PRKAB2, protein kinase, AMP-activated, β2 non-catalytic subunit; CUL3, cullin 3; LAMA2, laminins; MURC, muscle-related coiled-coil protein; MYF5, myogenic factor 5; ABCA1, ATP-binding cassette, sub-family A, member 1; PPARGC1B, peroxisome proliferator-activated receptor γ, coactivator 1 β; B4GALT1, β-1,4-galactosyltransferase 1; ST3GAL6, ST3 β-galactoside α-2,3-sialyltransferase 6; B4GALT3, β-1,4-galactosyltransferase 3; , expression; , promoter binding; , promoter modification; , regulation.

Automatic matches of the figure's words to Homo sapiens gene names (unchecked): ESRRA, NOS2, ABHD5, TGFB2, DMD
